Data on one enzyme class from the literature (BRENDA) (part 1 of 2)

Everling, F.B.; Weis, W.; Staudinger, H. Kinetische Untersuchungen an einer Ascorbat:Ferricytochrom-b5-oxydoreduktase (EC1.1.2.?) (1969), Hoppe-Seyler's Z. Physiol. Chem., 350, S.1485-1492.
Organisms: Rattus norvegicus
Natural substrates and products: L-(+)-ascorbate + ferricytochrome b5 -> monodehydro-L(+)-ascorbate + ferrocytochrome b5
Substrates and products: L-ascorbate + ferricytochrome b5 -> monodehydro-L-ascorbate + ferrocytochrome b5
Inhibitors (-): Hg(NO3)2
KM: 12 mM for L-ascorbate
Localisation: microsome
Source tissue: liver
pH optimum: 6.4-6.7
Thermal stability: 45 °C (denaturation above)

Weber, H.; Weis, W.; Staudinger, H. Praeparative Untersuchungen and der mikrosomalen Ascorbat:Fericytochrom-b5-oxidoreduktase (EC1.10.2.1) (1972), Hoppe-Seyler's Z. Physiol. Chem., 353, S.1415-1419.
Organisms: Rattus norvegicus
Natural substrates and products: L-(+)-ascorbate + ferricytochrome b5 -> monodehydro-L(+)-ascorbate + ferrocytochrome b5
Substrates and products: L-ascorbate + ferricytochrome b5 -> monodehydro-L-ascorbate + ferrocytochrome b5
Specific activity: 0.0296 µmol/min/mg
Localisation: microsome
Source tissue: liver

Weber, H.; Weis, W.; Schaeg, W.; Staudinger, H. Unterschiedliche Cytochrom-b5-Formen als Substrate fuer die L-ascorbat:ferricytochrom-b5-oxidoreduktase (EC1.10.2.1) aus Saeugetierlebermikrosomen (1973), Hoppe-Seyler's Z. Physiol. Chem., 354, S.1277-1284.
Organisms: Oryctolagus cuniculus, Rattus norvegicus, Sus scrofa
Natural substrates and products: L-(+)-ascorbate + ferricytochrome b5 -> monodehydro-L(+)-ascorbate + ferrocytochrome b5 [Rattus norvegicus]
Substrates and products: L-ascorbate + ferricytochrome b5 -> monodehydro-L-ascorbate + ferrocytochrome b5 [Rattus norvegicus, Sus scrofa, Oryctolagus cuniculus]; L-ascorbate + ferricytochrome b5 <=> monodehydroascorbate + ferrocytochrome b5 + H+ [Sus scrofa, Oryctolagus cuniculus]
KM: 0.001 mM for ferricytochrome b5 (pig microsome cytochrome-b5, detergent preparation) [Oryctolagus cuniculus]; 0.001 mM for ferricytochrome b5 (long ferricytochrome b5 from pig microsomes, at pH 6.5 and 30°C) [Oryctolagus cuniculus]; 0.0014 mM for ferricytochrome b5 (rabbit microsome cytochrome-b5, detergent preparation) [Oryctolagus cuniculus]; 0.0014 mM for ferricytochrome b5 (rat microsome cytochrome-b5, detergent preparation) [Oryctolagus cuniculus]; 0.0014 mM for ferricytochrome b5 (long ferricytochrome b5 from rabbit microsomes, at pH 6.5 and 30°C) [Oryctolagus cuniculus]; 0.0016 mM for cytochrome b5 (rat microsome cytochrome-b5, trypsin preparation) [Rattus norvegicus]; 0.0016 mM for ferricytochrome b5 (rat microsome cytochrome-b5, trypsin preparation) [Oryctolagus cuniculus]; 0.0016 mM for ferricytochrome b5 (short ferricytochrome b5 from rat microsomes, at pH 6.5 and 30°C) [Oryctolagus cuniculus]; 0.0017 mM for ferricytochrome b5 (rabbit microsome cytochrome-b5, trypsin preparation) [Sus scrofa]; 0.0017 mM for ferricytochrome b5 (short ferricytochrome b5 from rabbit microsomes, at pH 6.5 and 30°C) [Sus scrofa]; 0.0018 mM for cytochrome b5 (rat microsome cytochrome-b5, detergent preparation) [Rattus norvegicus]; 0.0022 mM for ferricytochrome b5 (rabbit microsome cytochrome-b5, detergent preparation) [Sus scrofa]; 0.0022 mM for cytochrome b5 (rabbit microsome cytochrome-b5, trypsin preparation) [Rattus norvegicus]; 0.0022 mM for ferricytochrome b5 (long ferricytochrome b5 from rabbit microsomes, at pH 6.5 and 30°C) [Sus scrofa]; 0.0025 mM for cytochrome b5 (pig microsome cytochrome-b5, detergent preparation) [Rattus norvegicus]; 0.0027 mM for ferricytochrome b5 (pig microsome cytochrome-b5, trypsin preparation) [Oryctolagus cuniculus]; 0.0027 mM for ferricytochrome b5 (short ferricytochrome b5 from pig microsomes, at pH 6.5 and 30°C) [Oryctolagus cuniculus]; 0.0028 mM for ferricytochrome b5 (pig microsome cytochrome-b5, trypsin preparation) [Sus scrofa]; 0.0028 mM for ferricytochrome b5 (short ferricytochrome b5 from pig microsomes, at pH 6.5 and 30°C) [Sus scrofa]; 0.003 mM for cytochrome b5 (rabbit microsome cytochrome-b5, detergent preparation) [Rattus norvegicus]; 0.0037 mM for ferricytochrome b5 (rat microsome cytochrome-b5, detergent preparation) [Sus scrofa]; 0.0037 mM for ferricytochrome b5 (long ferricytochrome b5 from rat microsomes, at pH 6.5 and 30°C) [Sus scrofa]; 0.0038 mM for ferricytochrome b5 (rabbit microsome cytochrome-b5, trypsin preparation) [Oryctolagus cuniculus]; 0.0038 mM for ferricytochrome b5 (short ferricytochrome b5 from rabbit microsomes, at pH 6.5 and 30°C) [Oryctolagus cuniculus]; 0.004 mM for ferricytochrome b5 (rat microsome cytochrome-b5, trypsin preparation) [Sus scrofa]; 0.004 mM for ferricytochrome b5 (short ferricytochrome b5 from rat microsomes, at pH 6.5 and 30°C) [Sus scrofa]; 0.0048 mM for ferricytochrome b5 (pig microsome cytochrome-b5, detergent preparation) [Sus scrofa]; 0.0048 mM for ferricytochrome b5 (long ferricytochrome b5 from pig microsomes, at pH 6.5 and 30°C) [Sus scrofa]; 0.009 mM for cytochrome b5 (pig microsome cytochrome-b5, trypsin preparation) [Rattus norvegicus]
Localisation: microsome [Rattus norvegicus, Sus scrofa, Oryctolagus cuniculus]
Source tissue: liver [Rattus norvegicus, Sus scrofa]
pH optimum: 7.4 [Rattus norvegicus, Sus scrofa, Oryctolagus cuniculus]

Scherer, G.; Weber, H.; Weis, W. Trägergebundenes Cytochrom b5 als Substrat fuer die Ascorbat:Ferricytochrom-b5-oxidoreduktase aus Saeugetierlebermikrosomen (1974), Hoppe-Seyler's Z. Physiol. Chem., 355, S.1350-1354.
Organisms: Sus scrofa
Substrates and products: L-ascorbate + ferricytochrome b5 -> monodehydro-L-ascorbate + ferrocytochrome b5; L-ascorbate + ferricytochrome b5 <=> monodehydroascorbate + ferrocytochrome b5 + H+
KM: 0.0035 mM for ferricytochrome b5 (sepharose-bound cytochrome-b5 as substrate); 0.0035 mM for ferricytochrome b5 (carrier-bound ferricytochrome b5, at pH 6,8 and 30°C); 0.0038 mM for ferricytochrome b5 (free ferricytochrome b5, at pH 6,8 and 30°C)
Localisation: microsome
Source tissue: liver
pH optimum: 6.8 (Sepharose-bound cytochrome b5 as substrate)

Weber, H.; Weis, W.; Wolf, B. Monodehydro-L(+)-ascorbat reduzierende Systeme in unterschiedlich praeparierten Schweinelebermikrosomen (1974), Hoppe-Seyler's Z. Physiol. Chem., 355, S.595-599.
Organisms: Sus scrofa
Substrates and products: L-ascorbate + ferricytochrome b5 -> monodehydro-L-ascorbate + ferrocytochrome b5
Specific activity: 0.0163 µmol/min/mg (microsomes after ultracentrifugation)
Localisation: lysosome; microsome
Source tissue: liver

Wolf, B.; Weis, W. Discrimination between ascorbate:ferricytochrome b5 oxidoreductase and the cyanide-sensitive factor of acyl-CoA desaturase (1976), Biochem. Biophys. Res. Commun., 72, 190-194.
Organisms: Rattus norvegicus
Natural substrates and products: L-(+)-ascorbate + ferricytochrome b5 -> monodehydro-L(+)-ascorbate + ferrocytochrome b5
Substrates and products: L-ascorbate + ferricytochrome b5 -> monodehydro-L-ascorbate + ferrocytochrome b5
Localisation: microsome
Source tissue: liver

Scherer, G.; Weis, W. Partial purification of L-ascorbate:ferricytochrome b5 oxidoreductase from rat liver microsomes (1977), Hoppe-Seyler's Z. Physiol. Chem., 358, S.1499-1503.
Organisms: Rattus norvegicus
Natural substrates and products: L-(+)-ascorbate + ferricytochrome b5 -> monodehydro-L(+)-ascorbate + ferrocytochrome b5
Substrates and products: L-ascorbate + ferricytochrome b5 -> monodehydro-L-ascorbate + ferrocytochrome b5
Activators (+): asolectin (lipid micelles increases activity about 2fold); lecithin (lipid micelles increases activity about 2fold)
Specific activity: 6.5 µmol/min/mg (microsomes after CM-cellulose-chromatography, ultrafiltration and dialysis P2)
Localisation: membrane; microsome
Source tissue: liver
pH optimum: 6.9 (enriched enzyme); 7.2-7.4 (in microsomes)
Stability: enzymes loses its activity during isoelectric focusing
Storage: 0°C, enzymatic activity tolerates ampholine over a 24 h period
Purification: partial

Scherer, G.; Weis, W. Participation of L-ascorbate:ferricytochrome b5 oxidoreductase in ascorbate-dependent fatty acid desaturation of rat liver microsomes (1978), Hoppe-Seyler's Z. Physiol. Chem., 359, S.1527-1530.
Organisms: Rattus norvegicus
Natural substrates and products: L-(+)-ascorbate + ferricytochrome b5 -> monodehydro-L(+)-ascorbate + ferrocytochrome b5 (the microsomal enzyme participates in the ascorbate-dependent fatty acid desaturation)
Substrates and products: L-ascorbate + ferricytochrome b5 -> monodehydro-L-ascorbate + ferrocytochrome b5
Localisation: microsome
Source tissue: liver

Knoepfel, M.; Solioz, M. Characterization of a cytochrome b558 ferric/cupric reductase from rabbit duodenal brush border membranes (2002), Biochem. Biophys. Res. Commun., 291, 220-225.
Organisms: Mus musculus, Oryctolagus cuniculus
Substrates and products: L-ascorbate + ferricytochrome b5 -> monodehydro-L-ascorbate + ferrocytochrome b5 [Mus musculus, Oryctolagus cuniculus]
Source tissue: enterocyte [Oryctolagus cuniculus]; intestine (duodenal brush border membrane) [Oryctolagus cuniculus]
Molecular weight: 33000 Da [Oryctolagus cuniculus]
Cloning: gene appears to encode the corresponding reductase cloned from mouse [Mus musculus]

Su, D.; Asard, H. Three mammalian cytochromes b561 are ascorbate-dependent ferrireductases (2006), FEBS J., 273, 3722-3734.
Organisms: Homo sapiens, Mus musculus, Rattus norvegicus
Substrates and products: ascorbate[side 1] + Fe(CN)3[side 2] -> monodehydroascorbate[side 1] + ? [Mus musculus, Homo sapiens, Rattus norvegicus]; ascorbate[side 1] + Fe3+-EDTA[side 2] -> monodehydroascorbate[side 1] + ? [Mus musculus, Homo sapiens, Rattus norvegicus]
Cofactors: ascorbate (dependent on) [Mus musculus, Homo sapiens, Rattus norvegicus]
Activators (+): L-galactono-gamma-lactone [Mus musculus, Homo sapiens, Rattus norvegicus]
Localisation: chromaffin granule [Mus musculus, Homo sapiens, Rattus norvegicus]; lysosome [Mus musculus, Homo sapiens, Rattus norvegicus]; plasma membrane [Mus musculus, Homo sapiens]
Source tissue: duodenum [Mus musculus, Homo sapiens, Rattus norvegicus]
Variants: D38A (the mutant shows increased Fe(CN)3 reductase activity compared to the wild type enzyme) [Mus musculus]; E117A (the mutant shows decreased Fe(CN)3 reductase activity compared to the wild type enzyme) [Mus musculus]; E196A (the mutant shows decreased Fe(CN)3 reductase activity compared to the wild type enzyme) [Mus musculus]; F44A (the mutation reduces the Fe(CN)3 reductase activity by about 45%) [Mus musculus]; H105A (the mutant shows increased Fe(CN)3 reductase activity compared to the wild type enzyme) [Mus musculus]; H112A (the mutant shows decreased Fe(CN)3 reductase activity compared to the wild type enzyme) [Mus musculus]; H117A (the mutation completely abrogates the Fe(CN)3 reductase activity of the enzyme) [Mus musculus]; H156A (the mutation completely abrogates the Fe(CN)3 reductase activity of the enzyme) [Mus musculus]; H47A (the mutation completely abrogates the Fe(CN)3 reductase activity of the enzyme) [Mus musculus]; H83A (the mutation completely abrogates the Fe(CN)3 reductase activity of the enzyme) [Mus musculus]; M51A (the mutant shows increased Fe(CN)3 reductase activity compared to the wild type enzyme) [Mus musculus]; N106A (the mutant shows increased Fe(CN)3 reductase activity compared to the wild type enzyme) [Mus musculus]; P48A (the mutant shows increased reductase activity compared to the wild type enzyme) [Mus musculus]; Q131A (the activity of the mutant is reduced significantly to 45% of that of the wild type) [Mus musculus]; R149A (the mutation results in a 75% loss in activity compared to the wild type enzyme) [Mus musculus]; R67A (the mutation results in an almost complete loss of the Fe(CN)3 reductase activity) [Mus musculus]; S115A (the ferrireductase activity in the mutant is reduced to 50%) [Mus musculus]; W119A (the ferrireductase activity in the mutant is reduced to 17%) [Mus musculus]; W119A (the mutant shows decreased Fe(CN)3 reductase activity compared to the wild type enzyme) [Mus musculus]; Y190A (the mutant shows increased Fe(CN)3 reductase activity compared to the wild type enzyme) [Mus musculus]; Y66A (the mutation results in an almost complete loss of the Fe(CN)3 reductase activity) [Mus musculus]
Molecular weight: 27000 Da (LCytb, SDS-PAGE) [Mus musculus]; 27800 Da (CGCytb, SDS-PAGE) [Mus musculus]; 31500 Da (DCytb, SDS-PAGE) [Mus musculus]
Cloning: expressed in a Saccharomyces cerevisiae strain S288C DELTAfre1DELTAfre2 mutant, which lacks almost all of its plasma membrane ferrireductase activity [Mus musculus, Homo sapiens, Rattus norvegicus]

Atanasova, B.D.; Li, A.C.; Bjarnason, I.; Tzatchev, K.N.; Simpson, R.J. Duodenal ascorbate and ferric reductase in human iron deficiency (2005), Am. J. Clin. Nutr., 81, 130-133.
Organisms: Homo sapiens
Substrates and products: ascorbate[side 1] + Fe(III)[side 2] -> monodehydroascorbate[side 1] + Fe(II)[side 2]; ascorbate[side 1] + nitroblue tetrazolium[side 2] -> dehydroascorbate + ?
Cofactors: heme
Expression: up-regulated (iron-deficient patients have significantly higher ferric reductase activity and duodenal and plasma ascorbate concentrations than do control subjects)
Source tissue: duodenum

Berczi, A.; Su, D.; Asard, H. An Arabidopsis cytochrome b561 with trans-membrane ferrireductase capability (2007), FEBS Lett., 581, 1505-1508.
Organisms: Arabidopsis thaliana
Substrates and products: ascorbate[side 1] + Fe(III)-citrate[side 2] -> ?; ascorbate[side 1] + Fe(III)-EDTA[side 2] -> ?; ascorbate[side 1] + Fe(III)[side 2] -> monodehydroascorbate[side 1] + Fe(II)[side 2]; ascorbate[side 1] + ferricyanide[side 2] -> ?
Cofactors: heme (TCytb possesses two hemes)
Localisation: membrane (trans-membrane protein); tonoplast
Cloning: expressed in Saccharomyces cerevisiae, strain YPH499

Wyman, S.; Simpson, R.J.; McKie, A.T.; Sharp, P.A. Dcytb (Cybrd1) functions as both a ferric and a cupric reductase in vitro (2008), FEBS Lett., 582, 1901-1906.
Organisms: Mus musculus
Natural substrates and products: ascorbate[side 1] + Fe(III)[side 2] -> monodehydroascorbate[side 1] + Fe(II)[side 2]; cupric-histidine[side 1] + ? -> ?; ferric citrate[side 1] + ? -> ?
Substrates and products: bathocuprionedisulfonate[side 1] + Cu(II)-nitrilotriacetic acid[side 2] -> Cu(I)-bathocuproinedisulfonate; ferrozine[side 1] + Fe(III)-nitrilotriacetic acid[side 2] -> Fe(II)-ferrozine; Dcytb has the capacity to reduce both iron and copper complexes
Cofactors: ascorbate (dependent on)
Activators (+): dehydroascorbate (preloading cells with dehydroascorbate greatly increases both ferric and cupric reductase activities of Dcytb)
KM: 0.0152 mM for Cu(II)-nitrilotriacetic acid[side 2] (in 25 mM MOPS, 25 mM MES, 5.4 mM KCl, 5 mM glucose, 140 mM NaCl, 1.8 mM CaCl2, 0.8 mM MgCl2, pH 7.0, at 22°C); 0.0231 mM for Cu(II)-nitrilotriacetic acid[side 2] (in 25 mM MOPS, 25 mM MES, 5.4 mM KCl, 5 mM glucose, 140 mM NaCl, 1.8 mM CaCl2, 0.8 mM MgCl2, pH 7.0, at 37°C); 0.074 mM for Fe(III)-nitrilotriacetic acid[side 2] (in 25 mM MOPS, 25 mM MES, 5.4 mM KCl, 5 mM glucose, 140 mM NaCl, 1.8 mM CaCl2, 0.8 mM MgCl2, pH 7.0, at 37°C); 0.0921 mM for Fe(III)-nitrilotriacetic acid[side 2] (in 25 mM MOPS, 25 mM MES, 5.4 mM KCl, 5 mM glucose, 140 mM NaCl, 1.8 mM CaCl2, 0.8 mM MgCl2, pH 7.0, at 22°C)
Function: physiological function (Dcytb plays a physiological role in both iron and copper uptake, through divalent metal transporter1 and copper transporter 1, respectively)
Expression: down-regulated (expression of Dcytb-EGFP is knocked down by addition of 20 ng/ml doxycycline)
Localisation: plasma membrane
Source tissue: duodenum
Cloning: Dcytb-EGFP is expressed in tetracycline-off Madin-Darby canine kidney cells

Nakanishi, N.; Takeuchi, F.; Tsubaki, M. Histidine cycle mechanism for the concerted proton/electron transfer from ascorbate to the cytosolic haem b centre of cytochrome b561: a unique machinery for the biological transmembrane electron transfer (2007), J. Biochem., 142, 553-560.
Organisms: Bos taurus
Substrates and products: ascorbate[side 1] + Fe(III)[side 2] -> monodehydroascorbate[side 1] + Fe(II)[side 2]
Cofactors: heme (the enzyme has a heme b centre)
Inhibitors (-): diethylpyrocarbonate (the electron accepting ability of bovine cytochrome b561 from ascorbate is selectively inhibited by the treatment with diethylpyrocarbonate)
Source tissue: chromaffin cell

Glanfield, A.; McManus, D.P.; Smyth, D.J.; Lovas, E.M.; Loukas, A.; Gobert, G.N.; Jones, M.K. A cytochrome b561 with ferric reductase activity from the parasitic blood fluke, Schistosoma japonicum (2010), PLoS Negl. Trop. Dis., 4, e884.
Organisms: Schistosoma japonicum
Substrates and products: ferrozine[side 1] + Fe3+-EDTA[side 2] -> ?
Activators (+): ascorbate (cytb561 ferric reductase activity is greatly enhanced by the addition of ascorbate)
Localisation: plasma membrane
Molecular weight: 26900 Da (calculated from amino acid sequence); 30000 Da (SDS-PAGE)
Cloning: expressed in the Saccharomyces cerevisiae mutant strain S288C DELTAfre1DELTAfre2 that lacks plasma membrane ferrireductase activity

McKie, A.T.; Barrow, D.; Latunde-Dada, G.O.; Rolfs, A.; Sager, G.; Mudaly, E.; Mudaly, M.; Richardson, C.; Barlow, D.; Bomford, A.; Peters, T.J.; Raja, K.B.; Shirali, S.; Hediger, M.A.; Farzaneh, F.; Simpson, R.J. An iron-regulated ferric reductase associated with the absorption of dietary iron (2001), Science, 291, 1755-1759.
Organisms: Mus musculus
Substrates and products: ascorbate[side 1] + Fe(III)[side 2] -> monodehydroascorbate[side 1] + Fe(II)[side 2]
Cofactors: heme (di-heme enzyme)
Localisation: plasma membrane (highly expressed in the brush-border membrane of duodenal enterocytes)
Source tissue: duodenal mucosa
Cloning: expressed in Xenopus laevis oocytes

Berczi, A.; Zimanyi, L.; Asard, H. Dihydrolipoic acid reduces cytochrome b561 proteins (2013), Eur. Biophys. J., 42, 159-168.
Organisms: Arabidopsis thaliana, Mus musculus
Function: metabolism (enzyme is reduced by dihydrolipoic acid almost as efficiently as by ascorbate) [Arabidopsis thaliana, Mus musculus]
Localisation: tonoplast [Arabidopsis thaliana, Mus musculus]
Cloning: expressed as a His-tagged fusion protein in Escherichia coli [Arabidopsis thaliana, Mus musculus]
Purification: using Ni-NTA chromatography [Arabidopsis thaliana, Mus musculus]

Lu, P.; Ma, D.; Yan, C.; Gong, X.; Du, M.; Shi, Y. Structure and mechanism of a eukaryotic transmembrane ascorbate-dependent oxidoreductase (2014), Proc. Natl. Acad. Sci. USA, 111, 1813-1818.
Organisms: Arabidopsis thaliana
Function: metabolism (oxidized Cyt b561 is reduced by ascorbate)
Variants: F105W/H106E (mutations on the noncytoplasmic side only still allows the oxidized Cyt b561 to be reduced by ascorbate); K81A/R150A (mutations on the cytoplasmic side only still allows the oxidized Cyt b561 to be reduced by ascorbate); K81A/R150A/F105W/H106E (mutant carrying ascorbate-binding mutations on both cytoplasmic and noncytoplasmic sides, completely loses its ability to be reduced by ascorbate); Y115W (mutations on the noncytoplasmic side only still allows the oxidized Cyt b561 to be reduced by ascorbate); Y140W (mutations on the cytoplasmic side only still allows the oxidized Cyt b561 to be reduced by ascorbate)
Subunits: homodimer
Crystal structure: high-resolution crystal structures of cytochrome b561 from Arabidopsis thaliana in both substrate-free and substrate-bound states is reported. Cyt b561 forms a homodimer, with each protomer consisting of six transmembrane helices and two heme groups
Cloning: expressed in Escherichia coli
Purification: purified by affinity chromatography and gel filtration

Nakanishi, N.; Rahman, M.M.; Sakamoto, Y.; Takigami, T.; Kobayashi, K.; Hori, H.; Hase, T.; Park, S.-Y.; Tsubaki, M. Importance of the conserved lysine 83 residue of Zea mays cytochrome b561 for ascorbate-specific transmembrane electron transfer as revealed by site-directed mutagenesis studies (2009), Biochemistry, 48, 10665-10678 .
Organisms: Zea mays
Reaction and mechanism: ascorbate[side 1] + Fe(III)[side 2] = monodehydroascorbate[side 1] + Fe(II)[side 2] (reaction mechanism)
Natural substrates and products: ascorbate[side 1] + Fe(III)[side 2] <=> monodehydroascorbate[side 1] + Fe(II)[side 2]
Substrates and products: a concerted proton/electron transfer mechanism is operative in Zea mays cytochrome b561, electron transfer from ascorbate to the cytosolic heme center
Cofactors: ascorbate (additions of ascorbate to oxidized wild-type Zmb561 and His6-tagged recombinant Zmb561 causes a quick reduction of heme b reaching the final reduction level of about 80%, suggesting that Zmb561 might utilize ascorbate as a physiological reductant in maize cells); heme b (cytosolic heme b prosthetic group, the transmembrane electron transport protein cytochromes b561 has two heme ligation sites)
KM: stopped-flow kinetic analysis at pH 5.0-7.0
Function: conserved Lys83 residue in a cytosolic loop plays a very important role for the binding of ascorbate and the succeeding electron transfer via electrostatic interactions. Lys83 might also be responsible for the intramolecular electron transfer to the intravesicular heme. Conserved residues Ser118 and Trp122, located in the putative monodehydroascorbate radical binding site, do not have major roles for the redox events on the intravesicular side; physiological function (cytochrome b561 exists in the neurosecretory vesicle membranes of the nervous system of higher animals. The cytochrome receives an electron equivalent from cytosolic ascorbate (AsA)1 and donates it to the intravesicular monodehydroascorbate radical to regenerate AsA after the transmembrane electron transfer. Transmembrane electron transfer catalyzed by cytochrome b561 is essential for the biosynthesis of neurotransmitters)
Localisation: microsome
Source tissue: nervous system
Post-translational modification: the N-terminal Met residue is removed posttranslationally. No partial proteolytic digestion at the C-terminal part of wild-type Zmb561; no glycoprotein (although the deduced amino acid sequence of Zmb561 contains two potential N-glycosylation sites (109NES111 and 203NFT205), periodic acid-Schiff staining of the purified wild-type-Zmb561 in SDS-PAGE gels do not show any indication of glycosyl groups)
Variants: K83A (site-directed mutagenesis, mutation of a cytosolic loop residue, the mutant shows a significant decrease in the final heme reduction level in an acidic pH region); K83D (site-directed mutagenesis, mutation of a cytosolic loop residue, mutant K83D shows a significant reduction in the electron-accepting activity with ascorbate as reductant); K83E (site-directed mutagenesis, mutation of a cytosolic loop residue, the mutant activity is similar to the wild-type enzyme); S118A (site-directed mutagenesis, mutation of a conserved residue in the putative monodehydroascorbate radical binding site, the mutant electron transfer activity to the monodehydroascorbate radical is very similar to those of the wild-type protein, about 70% heme reduction level compared to wild-type); W122A (site-directed mutagenesis, mutation of a conserved residue in the putative monodehydroascorbate radical binding site, the mutant electron transfer activity to the monodehydroascorbate radical is very similar to those of the wild-type protein, about 70% heme reduction level compared to wild-type)
Subunits: x * 25000, about, SDS-PAGE; N-terminal amino acid sequencing of the purified cytochrome b561
pH optimum: 5 (oxidation rate by monodehydroascorbate radical); 6 (reduction rate by ascorbate)
Cloning: recombinant expression of His6-tagged enzyme in Pichia pastoris under control of a methanol-inducible promoter AOX1
Purification: native enzyme from microsomal membranes by anion exchange and concanavalin A affinity chromatography, recombinant His6-tagged enzyme from Pichia pastoris by anion exchange and nickel affinity chromatography and gel filtration, elution with a solution containing 1.0% w/v n-octyl beta-glucoside

Berczi, A.; Zimanyi, L. The trans-membrane cytochrome b561 proteins structural information and biological function (2014), Curr. Protein Pept. Sci., 15, 745-760 .
Organisms: Arabidopsis thaliana, Bos taurus, Homo sapiens, Mus musculus, Schistosoma japonicum, Zea mays
Reaction and mechanism: ascorbate[side 1] + Fe(III)[side 2] = monodehydroascorbate[side 1] + Fe(II)[side 2] (reaction mechanism) [Arabidopsis thaliana, Bos taurus, Mus musculus, Zea mays, Homo sapiens, Schistosoma japonicum]
Natural substrates and products: ascorbate[side 1] + Fe(III)[side 2] -> monodehydroascorbate[side 1] + Fe(II)[side 2] [Arabidopsis thaliana, Bos taurus, Mus musculus, Zea mays, Homo sapiens, Schistosoma japonicum]; a few members of the CYB561 protein family function as ferric reductases in vivo [Schistosoma japonicum]; trans-membrane ferric reductase activity is also demonstrated in a reconstituted proteoliposome system with ascorbate as the electron donor inside the liposomes, recombinant CGCytb as trans-membrane electron carrier, and ferricyanide as the electron acceptor outside the liposomes. A few members of the CYB561 protein family function as ferric reductases in vivo. The other heme-b center is responsible for the ascorbate oxidation by iozyme CGCytb [Bos taurus]
Substrates and products: structure-function relationship, overview [Arabidopsis thaliana, Zea mays, Schistosoma japonicum]; enzyme assays also with purified chromaffin granule membrane ghosts, or purified proteins in detergent micelles, or in reconstituted membrane vesicles. Structure-function relationship, overview [Bos taurus]; the other heme-b center is responsible for the ascorbate oxidation by iozyme CGCytb. Structure-function relationship, overview [Mus musculus, Homo sapiens]
Cofactors: ascorbate (cytosolic ascorbate is the cellular electron donor for the CYB561 proteins) [Arabidopsis thaliana, Bos taurus, Mus musculus, Zea mays, Homo sapiens, Schistosoma japonicum]; cytochrome b561 (a CYB561 protein) [Arabidopsis thaliana, Mus musculus, Zea mays, Homo sapiens, Schistosoma japonicum]; heme b (two heme-b centers and CYB561 protein, structure analysis and comparisons, overview. Midpoint redox potentials of heme b, comparisons) [Schistosoma japonicum]; heme b (two heme-b centers and CYB561 protein, structure analysis and comparisons, overview. Midpoint redox potentials, spin, and spectra of heme b, comparisons) [Mus musculus, Zea mays, Homo sapiens]; heme b (two heme-b centers and CYB561 protein, structure analysis and comparisons, overview. Midpoint redox potentials, spin, and spectra of heme b, comparisons. The high-potential heme-b, characterized with a low-spin EPR signal in the vicinity of gz = 3.1, is located on the cytosolic side of the protein) [Arabidopsis thaliana]; heme b (two heme-b centers are coordinated by two pairs of His residues localized in the central four transmembrane domains, probably very close to the membrane interface. The midpoint redox potentials of the two hemes are above 0 mV and about 100 mV apart from each other. CYB561 protein structure analysis and comparisons, overview. Midpoint redox potentials, spin, and spectra of heme b, comparisons. The high-potential heme-b center of CGCytb is located on the cytosolic side of the protein, mutational analysis) [Bos taurus]; neither ferrocyanide nor durohydroquinone can reduce nCGCytb [Bos taurus, Mus musculus]
Function: evolution (the enzyme is a member of the CYB561 protein family) [Arabidopsis thaliana, Bos taurus, Mus musculus, Zea mays, Homo sapiens, Schistosoma japonicum]; malfunction (mutation of His residues coordinating the intra-vesicular-side heme-b results in an almost complete loss of protein, while mutation of His residues coordinating the cytosolic-side heme-b hardly affects the expression of CYB561 proteins but results in a changed reducibility and heme content of these proteins) [Arabidopsis thaliana]; malfunction (mutation of His residues coordinating the intra-vesicular-side heme-b results in an almost complete loss of protein, while mutation of His residues coordinating the cytosolic-side heme-b hardly affects the expression of CYB561 proteins but results in a changed reducibility and heme content of these proteins. Replacing any of the 4 highly conserved His residues, coordinating the two b-type hemes, by Ala in mouse rLCytb completely abolishes the transmembrane ferric reductase activity of rLCytb) [Mus musculus]; cytochrome b561 (CYB561) proteins are ascorbate reducible, transmembrane proteins consisting of 200-300 amino acids, about half of which are hydrophobic. CYB561 proteins have six transmembrane helices and two b-type hemes, one on each side of the membrane. The two heme-b centers are coordinated by two pairs of His residues localized in the central four transmembrane domains, probably very close to the membrane interface. The midpoint redox potentials of the two hemes are above 0 mV and about 100 mV apart from each other. The binding sites for the ascorbate on the cytoplasmic and the monodehydroascorbate on the non-cytoplasmic side do not correspond to the putative binding sites that are inferred from the sequence (homology) analysis as well as from site directed mutagenesis of a number of CYB561 proteins. Models for the sidedness of CYB561 enzymes and the reduction by ascorbate, overview. Importance of an Arg residue in the reduction of rCGCytb [Bos taurus]; the binding sites for the ascorbate on the cytoplasmic and the monodehydroascorbate on the non-cytoplasmic side do not correspond to the putative binding sites that are inferred from the sequence (homology) analysis as well as from site directed mutagenesis of a number of CYB561 proteins. Models for the sidedness of CYB561 enzymes and the reduction by ascorbate, overview [Schistosoma japonicum]; the binding sites for the ascorbate on the cytoplasmic and the monodehydroascorbate on the non-cytoplasmic side do not correspond to the putative binding sites that had been inferred from the sequence (homology) analysis as well as from site directed mutagenesis of a number of CYB561 proteins. Models for the sidedness of CYB561 enzymes and the reduction by ascorbate, overview [Zea mays]; the binding sites for the ascorbate on the cytoplasmic and the monodehydroascorbate on the non-cytoplasmic side do not correspond to the putative binding sites that had been inferred from the sequence (homology) analysis as well as from site directed mutagenesis of a number of CYB561 proteins. Models for the sidedness of CYB561 enzymes and the reduction by ascorbate, overview. Importance of an Arg residue in the reduction of rCGCytb [Mus musculus, Homo sapiens]; the binding sites for the ascorbate on the cytoplasmic and the monodehydroascorbate on the non-cytoplasmic side do not correspond to the putative binding sites that had been inferred from the sequence (homology) analysis as well as from site directed mutagenesis of a number of CYB561 proteins. Models for the sidedness of CYB561 enzymes and the reduction by ascorbate, overview. The amino acid side chains contributing to the docking of ascorbate on the cytoplasmic surface of the crystallized protein (K77, K81, Y140, R150 and A151) do not constitute a single contiguous region but originate at distant locations of the primary sequence of the protein [Arabidopsis thaliana]; physiological function (b-Type cytochromes are heme-containing, electron-transporting proteins in which the redox active center(s) is (are) iron-protoporphyrin(s) IX non-covalently bound to the protein matrix. Some of the b-type cytochromes are localized in membranous structures and have two heme-b prosthetic groups, the major function of these proteins is transmembrane electron transport) [Bos taurus]
Function: physiological function (b-type cytochromes are heme-containing, electron-transporting proteins in which the redox active center(s) is (are) iron-protoporphyrin(s) IX non-covalently bound to the protein matrix. Some of the b-type cytochromes are localized in membranous structures and have two heme-b prosthetic groups, the major function of these proteins is transmembrane electron transport. Isozyme DCytb is capable of reducing ferric chelates and plays an important role in the iron acquisition of cells) [Mus musculus, Homo sapiens]; physiological function (b-Type cytochromes are heme-containing, electron-transporting proteins in which the redox active center(s) is (are) iron-protoporphyrin(s) IX non-covalently bound to the protein matrix. Some of the b-type cytochromes are localized in membranous structures and have two heme-b prosthetic groups, the major function of these proteins is transmembrane electron transport. Plant rTCytb are capable of transporting electrons from cytosolic ASC to extracellular ferric chelates (ferricyanide, ferric-EDTA) in a yeast model system) [Arabidopsis thaliana, Zea mays]; physiological function (b-Type cytochromes are heme-containing, electron-transporting proteins in which the redox active center(s) is (are) iron-protoporphyrin(s) IX non-covalently bound to the protein matrix. Some of the b-type cytochromes are localized in membranous structures and have two heme-b prosthetic groups, the major function of these proteins is transmembrane electron transport. The parasitic trematode Schistosoma japonicum contains a CYB561 protein with ferric chelate reductase activity and localizes to the schistosome tegument, the enzyme might be responsible for iron acquisition in the parasite) [Schistosoma japonicum]

Enzyme: EC 7.2.1.3: ascorbate ferrireductase (transmembrane).
Everling 1969, Protein: rat, Wistar AF/Han
Weber 1972, Protein: rat, Wistar AF/Han
Weber 1973, Protein: rabbit; Gelb-Silber [Oryctolagus cuniculus]; rat, Wistar AF/Han [Rattus norvegicus]
Wolf 1976, Protein: rat, Wistar AF/Han
Wolf 1976, Names used: ascorbate:ferricytochrome b5 oxidoreductase
Scherer 1977, Protein: rat, Wistar AF/Han
Knoepfel 2002, Protein: rabbit [Oryctolagus cuniculus]
Knoepfel 2002, Names used: cytochrome b558 ferric/cupric reductase [Oryctolagus cuniculus]
Su 2006, Names used: ascorbate-dependent ferrireductase [Mus musculus, Homo sapiens, Rattus norvegicus]; CGCytb [Mus musculus, Homo sapiens, Rattus norvegicus]; chromaffin granule cytochrome b [Mus musculus, Homo sapiens, Rattus norvegicus]; Cyt b561 [Mus musculus, Homo sapiens, Rattus norvegicus]; DCytb [Mus musculus, Homo sapiens]; duodenal cytochrome b [Mus musculus, Homo sapiens]; LCytb [Mus musculus, Homo sapiens, Rattus norvegicus]; lysosomal cytochrome b [Mus musculus, Homo sapiens, Rattus norvegicus]
Atanasova 2005, Names used: Cybrd1; DCytb; duodenal cytochrome b reductase 1; ferric reductase
Berczi 2007, Names used: Cyt-b561; TCytb
Wyman 2008, Names used: Cybrd1; DCytb; duodenal cytochrome b
Glanfield 2010, Names used: cytb561; ferric reductase
McKie 2001, Names used: DCytb; duodenal cytochrome b
Berczi 2013, Protein: CYB561A (Q8L856) [Arabidopsis thaliana]; Cyb561d2 (Q9WUE3) [Mus musculus]
Berczi 2013, Names used: Cyt-b561 [Arabidopsis thaliana, Mus musculus]; cytochrome b561 [Arabidopsis thaliana, Mus musculus]; TCB [Arabidopsis thaliana]; TSCB [Mus musculus]
Lu 2014, Protein: CYB561B (Q9SWS1)
Lu 2014, Names used: Cyt b561; cytochrome b561
Nakanishi 2009, Protein: Q5D8X4
Nakanishi 2009, Names used: CYB561; Zmb561
Berczi 2014, Protein: CYB561B (Q9SWS1) (four CYB561 isoforms) [Arabidopsis thaliana]; CYB561 (P10897) [Bos taurus]; CYB561 (P49447) [Homo sapiens]; Cyb561a3 (Q6P1H1) (LCytb) [Mus musculus]; Q5D8X4 [Schistosoma japonicum]; ZCYB (Q6I681) [Zea mays]